Target: POLR2E
Organism: Homo sapiens
Identifier: P19388
Protein name: DNA-directed RNA polymerases I, II, and III subunit RPABC1

Regulation collected from pathway and interaction resources:
- ERCC3 (General transcription and DNA repair factor IIH helicase/translocase subunit XPB) activates POLR2E [HINT, Wang; PMID 31110295, 33707221]
- GTF2F2 (General transcription factor IIF subunit 2) activates POLR2E [HINT, HPRD, SIGNOR, Wang; PMID 11278533, 35271311]
- Signalling regulators without a cited paper, each activates POLR2E: CCNT1, CCNT2, CDK9, ERCC2, GTF2H1, GTF2H3, GTF2H4, NFIA, NFIB, NFIC, NFIX, SSB [Wang]
- AR (Androgen receptor) regulates transcription of POLR2E [HTRIdb; PMID 20610535]
- Binding partners, no direction known: CDH1 [Lit-BM-17, SPIKE; PMID 16212417, 17145710]; CHGB [HPRD, SPIKE; PMID 16169070]; GTF2B [DIP, HINT, IntAct, Lit-BM-17; PMID 9054408, 35271311, 32814053]; MED10 [HINT, SPIKE; PMID 15175163, 35271311, 17145710]; MED19 [HINT, SPIKE; PMID 15175163, 21729782, 35271311, 17145710]; MED26 [HINT, SPIKE; PMID 15175163, 21729782, 17145710]; MED29 [HINT, SPIKE; PMID 15175163, 35271311, 17145710]; MED9 [HINT, SPIKE; PMID 15175163, 35271311, 17145710]; POLR1E [HINT, IntAct, SPIKE; PMID 17353931, 33961781, 35271311, 17145710]; POLR2A [HINT, HPRD, Wang; PMID 19240132, 27193682, 30190596, 31110295, 33707221, 33767390, 33961781, 35271311, 9201987]; POLR2B [HINT, Wang; PMID 35271311, 9201987]; POLR2C [HINT, HPRD, Wang; PMID 10567706, 18562274, 35271311, 9201987]; POLR2D [HINT, HPRD, Wang; PMID 10567706, 33961781, 35271311]; POLR2F [HINT, HPRD, Wang; PMID 26496610, 27193682, 30190596, 31110295, 33335104, 33558764, 33558766, 33674783, 33707221, 33767390, 33961781, 34671025, 34675218, 34887565, 35271311, 36271492, 37165065, 9201987]; POLR2G [HINT, HPRD, Wang; PMID 10567706, 26496610, 33961781, 35271311, 9201987]; POLR2H [HINT, HPRD, Wang; PMID 33558764, 35271311, 9201987]; POLR2J [HINT, Wang; PMID 33961781, 35271311]; POLR2K [HINT, HPRD, Wang; PMID 33558764, 35271311, 9201987]; POLR2L [HINT, HPRD, Wang; PMID 33558764, 33961781, 35271311, 9201987]; POLR3A [HINT, Wang; PMID 33335104, 33558764, 33558766, 33674783, 33961781, 34675218, 35271311, 37165065]; POLR3B [HINT, Wang; PMID 33558764, 33961781, 35271311]; POLR3D [HINT, Wang; PMID 33558764, 33961781, 35271311]; POLR3E [HINT, Wang; PMID 26496610, 33558764, 33961781, 35271311]; POLR3F [HINT, Wang; PMID 33558764, 33961781, 35271311]; POLR3H [HINT, Wang; PMID 33558764, 33961781, 35271311]; URI1 [HINT, HPRD, IntAct; PMID 12737519, 14615539, 15923622, 33961781, 35271311, 16055720]

Intercellular roles and location: intracellular